protein N-glycosylation processing of mannoproteins (cis-Golgi, yeast) (MetaCyc pathway; reactions matched in BKMS-react)

1. GDP-alpha-D-mannose + Man8(GlcNAc)2-[protein] (isomer 8A1,2,3B1,3) = Man9GlcNAc2-[protein]  (isomer 9A1,2,3,4B1,3) + GDP + H+
   enzyme: initiation-specific alpha-1,6-mannosyltransferase (EC 2.4.1.232) [Saccharomyces cerevisiae S288C OCH1]
   note: natural substrates, generic, protein
   ids: MetaCyc 2.4.1.232-RXN
2. GDP-alpha-D-mannose + Man9GlcNAc2-[protein]  (isomer 9A1,2,3,4B1,3) = [alpha-D-Man-(1rarr6)]10-(Man9GlcNAc2-[protein] + GDP + H+
   enzyme:  (EC 2.4.1)
   note: natural substrates, generic, protein
   ids: MetaCyc RXN-22687
3. GDP-alpha-D-mannose + [alpha-D-Man-(1rarr6)]10-(Man9GlcNAc2-[protein] = [alpha-D-Man-(1rarr6)]60-(Man9GlcNAc2-[protein] + GDP + H+
   enzyme:  (EC 2.4.1)
   note: natural substrates, protein
   ids: MetaCyc RXN-22688
4. GDP-alpha-D-mannose + [alpha-D-Man-(1rarr6)]60-(Man9GlcNAc2-[protein] = {[alpha-D-Man-(1rarr2)]-alpha-D-Man-(1rarr6)}60-(Man9GlcNAc2-[protein] + GDP + H+
   enzyme:  (EC 2.4.1)
   note: natural substrates, protein
   ids: MetaCyc RXN-22689
5. GDP-alpha-D-mannose + {[alpha-D-Man-(1rarr2)]-alpha-D-Man-(1rarr6)}60-(Man9GlcNAc2-[protein] = {[alpha-D-Man-(1rarr2)-alpha-D-Man-(1rarr2)]-alpha-D-Man-(1rarr6)}60-(Man9GlcNAc2-[protein] + GDP + H+
   enzyme:  (EC 2.4.1)
   note: natural substrates, protein
   ids: MetaCyc RXN-22690
6. GDP-alpha-D-mannose + phosphorylated {[alpha-D-Man-(1rarr2)-alpha-D-Man-(1rarr2)]-alpha-D-Man-(1rarr6)}60-(Man9GlcNAc2-[protein] = N-glycosylated mannoprotein (yeast) + GDP + H+
   enzyme:  (EC 2.4.1)
   note: natural substrates, protein
   ids: MetaCyc RXN-22691
7. GDP-alpha-D-mannose + {[alpha-D-Man-(1rarr2)-alpha-D-Man-(1rarr2)]-alpha-D-Man-(1rarr6)}60-(Man9GlcNAc2-[protein] = phosphorylated {[alpha-D-Man-(1rarr2)-alpha-D-Man-(1rarr2)]-alpha-D-Man-(1rarr6)}60-(Man9GlcNAc2-[protein] + GMP + H+
   enzyme:  (EC 2.4.1)
   note: natural substrates, protein
   ids: MetaCyc RXN-22693
Gene names in square brackets are Swiss-Prot proteins with that EC number.